Curated chemical-gene interactions, Comparative Toxicogenomics Database
Organism: Rattus norvegicus

The compound results in increased activity of protein:
- Grm2 (PMID 21155570)

Compound: biphenyl-indanone A (MeSH C522461)
